Tryptophan and kynurenine metabolism and transport across the blood-brain barrier
A Proposed Role for Pro-Inflammatory Cytokines in Damaging Behavior in Pigs. Janicke Nordgreen, et al. Front Vet Sci. 2020;7:646. PMC7562715, F1

Tryptophan and kynurenine metabolism and transport across the blood-brain barrier. In a normal physiological state, ~90% of the tryptophan that is not incorporated into protein is metabolized through the kynurenine pathway (). Tryptophan and kynurenine both access brain tissue through the large neutral amino acid transporter protein here visualized as an orange circle (). The green plus signs indicate the induction of IDO and TDO by pro-inflammatory cytokines and cortisol, respectively. 5-HIAA is 5-hydroxyindoleacetic acid. Broken arrows indicate metabolic steps not detailed in the figure.
